# Adefovir Dipivoxil Metabolism Pathway (SMP0000629, PW000605)

Organism: Homo sapiens
Category: Metabolite Pathway / Drug Metabolism

## Description
Adefovir dipivoxil is an ester prodrug of adefovir, a nucleotide analogue used in the treatment of chronic hepatitis B. Adefovir dipivoxil is taken up into the liver cell and is cleaved into adefovir by intracellular esterases. Adefovir is subsequently phosphorylated first by adenylate kinases and then by nucleoside diphosphate kinases into adefovir diphosphate. Adefovir diphosphate is an analogue of deoxyadenosine triphosphate (dATP) and competes with dATP for binding to the viral DNA polymerase and subsequent incorporation into the growing DNA strand. Once incorporated into the DNA, adefovir causes chain termination, thus preventing viral replication.

## Reactions
1. Transport: Adefovir Dipivoxil => Adefovir Dipivoxil [Cytosol]
2. Adefovir Dipivoxil => Adefovir; spontaneous; in Cytosol
3. Adenosine triphosphate + Adefovir => Adenosine diphosphate + Adefovir Monophosphate; catalysed by Adenylate kinase 2, mitochondrial (AK2), Adenylate kinase isoenzyme 1 (AK1); in Cytosol
4. Adenosine triphosphate + Adefovir Monophosphate => Adenosine diphosphate + Adefovir Diphosphate; catalysed by Nucleoside diphosphate kinase B (NME2), Nucleoside diphosphate kinase A (NME1); EC 2.7.4.6; in Cytosol
5. Transport: Adefovir Diphosphate [Cytosol] => Adefovir Diphosphate [Nucleus]

## Proteins
Adenylate kinase 2, mitochondrial (AK2, P54819); Nucleoside diphosphate kinase B (NME2, P22392); Nucleoside diphosphate kinase A (NME1, P15531); Adenylate kinase isoenzyme 1 (AK1, P00568)

## Metabolites
Adefovir; Adefovir Diphosphate; Adefovir Dipivoxil; Adefovir Monophosphate; Adenosine diphosphate; Adenosine triphosphate

## References
PMID 14498759, PMID 183954, PMID 2542324, PMID 15489334, PMID 8843353, PMID 9504408, PMID 9434148, PMID 2509941, PMID 1851158, PMID 7916650, PMID 1988104, PMID 8392752